# U6atac small nuclear ribonucleoprotein complex
Organism: Homo sapiens
Complex Portal accession: CPX-26499
Also called: U6atac snRNP complex
Assembly: Heterononamer

Minor spliceosome building block. The minor spliceosome catalyses the removal of an atypical (U12) class of eukaryotic precursor-mRNA (pre-mRNA) introns and is thought to excise approximately 1 in 300 introns in human pre-mRNA. U12 introns constitute roughly 0.5% of all introns, and are recognizable by their non-consensus AT-AC termini as well as a high degree of conservation at the 5' splice site. U12-dependent introns are thought to be evolutionarily ancient but absent in many species including model organisms such as Caenorhabditis elegans and Saccharomyces cerevisiae. The minor spliceosome contains several specific low-abundance snRNPs, including U11, U12, U4atac, U6atac (this complex) and the common U5 snRNP also present in the major spliceosome. U12-type intron containing genes are mainly related to information processing functions, including DNA replication and repair, transcription, RNA processing, and translation, but can also be found in genes related to cytoskeletal organization, vesicular transport, and voltage-gated ion channel activity. U6atac is part of the activated spliceosome and is involved in the first trans-estherification step of splicing. After splicing is complete, the spliceosome disassembles and free U6atac snRNP forms. It then reassociates with U4atac snRNA to form U4/U6atac snRNP. SART3 (Q15020), an snRNP recycling factor, thought to associate with U6 and U4/U6 snRNP during the recycling phase of the spliceosome cycle but dissociating during the formation of the U4/U6.U5 tri-complex is likely to play a similar role with U6atac snRNPs and U4/U6atac snRNPs.

Properties: Circular complex formed when the LSM2-8 ring binds U6atac snRNA to form the complete U6atac snRNP. U6atac snRNA differs from U6 snRNA at the primary sequence level but is organized into functionally similar domains, acting as a functional analogue of U6 snRNA in U6atac snRNPs. U6atac snRNA lacks a 5' stem loop and a central junction, the latter of which may explain the slower rate of ctalysis by the minor spliceosome than the major spliceosome.

Gene Ontology: mRNA splicing, via spliceosome (GO:0000398); RNA exonuclease activity (GO:0004532); U6atac snRNP (GO:0005691); spliceosomal complex (GO:0005681)

Components:
1. LSM8 (U6 snRNA-associated Sm-like protein LSm8, UniProt O95777), 1 copy
2. LSM3 (U6 snRNA-associated Sm-like protein LSm3, UniProt P62310), 1 copy
3. LSM6 (U6 snRNA-associated Sm-like protein LSm6, UniProt P62312), 1 copy
4. SART3 (Spliceosome associated factor 3, U4/U6 recycling protein, UniProt Q15020), 1 copy
5. LSM7 (U6 snRNA-associated Sm-like protein LSm7, UniProt Q9UK45), 1 copy
6. LSM2 (U6 snRNA-associated Sm-like protein LSm2, UniProt Q9Y333), 1 copy
7. LSM5 (U6 snRNA-associated Sm-like protein LSm5, UniProt Q9Y4Y9), 1 copy
8. LSM4 (U6 snRNA-associated Sm-like protein LSm4, UniProt Q9Y4Z0), 1 copy
9. RNA URS0000443498_9606, 1 copy

Reactome: R-HSA-77467
Evidence: biological system reconstruction evidence based on inference from background scientific knowledge used in manual assertion (ECO:0005547)
References: PMID 29367453, PMID 18567812, PMID 32518066, PMID 10545122, PMID 14749385, PMID 32984674